Target: PSMA3
Organism: Homo sapiens
Identifier: P25788
Protein name: Proteasome subunit alpha type-3

Regulation collected from pathway and interaction resources:
CSNK2A1 (Casein kinase II subunit alpha) acts on PSMA3 [HPRD, HPRD-phos, PhosphoPoint, PhosphoSite, SIGNOR, iPTMnet, phosphoELM; PMID 18767875, 19415658, 19651622, 20068231, 8619999, 12376572, 15302935, 17081983]
CSNK2A2 (Casein kinase II subunit alpha') acts on PSMA3 [HPRD, PhosphoPoint, PhosphoSite, phosphoELM; PMID 12376572, 15302935, 17081983, 8619999]
AURKB (Aurora kinase B) acts on PSMA3 [HINT, HPRD, Lit-BM-17, PhosphoPoint; PMID 14674694, 21988832]
PLK1 (Serine/threonine-protein kinase PLK1) acts on PSMA3 [HPRD, PhosphoPoint, SPIKE; PMID 11205743, 16713569]
Signalling regulators without a cited paper, each inhibits PSMA3: SNCA [Wang]
hsa-miR-147a targets the mRNA of PSMA3 [miRTarBase; PMID 23028679]
Small molecules without a cited paper, each acts on PSMA3: 11556711, 25183872, 387447 [CancerDrugsDB]
Phosphorylation at Ser236 by CSNK2A1 [KEA; PMID 8619999]; CSNK2A2 [KEA; PMID 8619999]
Phosphorylation at Ser243 by CSNK2A1 [HPRD, KEA, PhosphoSite, SIGNOR, phosphoELM; PMID 18767875, 19415658, 19651622, 20068231, 8619999, 12376572, 15302935, 17081983]; CSNK2A2 [HPRD, KEA, PhosphoSite, phosphoELM; PMID 12376572, 15302935, 17081983, 8619999]
Phosphorylation at Ser250 by CSNK2A1 [HPRD, KEA, PhosphoSite, SIGNOR, phosphoELM; PMID 12376572, 15302935, 17081983, 8619999]; CSNK2A2 [HPRD, KEA, PhosphoSite, phosphoELM; PMID 12376572, 15302935, 17081983, 8619999]
Binding partners, no direction known: ATN1 [HPRD, SPIKE; PMID 16713569]; CDKN1A [HINT, HPRD, SPIKE; PMID 11350925, 20086099, 20308078, 36291102, 16713569]; CRYAB [HPRD, Lit-BM-17, SPIKE; PMID 11341940, 16713569]; DMC1 [HINT, IntAct; PMID 25910212, 25416956, 31515488]; EGR1 [HPRD, Lit-BM-17, SPIKE; PMID 12379479, 16713569]; FBXO7 [HINT, IntAct; PMID 25910212, 25416956]; GFI1B [HPRD, SPIKE; PMID 16713569]; HHEX [HPRD, SPIKE; PMID 12826010]; HSPB1 [Lit-BM-17, Wang; PMID 25277244]; IKBKG [InnateDB, Lit-BM-17; PMID 20098747]; PML [InnateDB, Lit-BM-17; PMID 21988832]; POMP [HINT, SPIKE, Wang; PMID 17948026, 38600324]; PRNP [HPRD, SPIKE; PMID 16713569]; PRNP [HPRD, SPIKE; PMID 16713569]; PRRC2A [HPRD, SPIKE; PMID 14667819, 16713569]; PSMA1 [HINT, HPRD, HuRI, IntAct, Lit-BM-17, Macrophage, SPIKE, Wang; PMID 15225636, 22079093, 25599644, 26133119, 27342858, 27428775, 27493187, 27791164, 28292943, 28541292, 29167449, 29568061, 29636472, 30479383, 31283222, 31292253, 31473102, 32134919, 32783951, 33961781, 34045234, 34228444, 34548400, 34702852, 34711951, 35264557, 35477760, 35858375, 38097652, 38600324, 9451443, 21988832, 25416956, 32296183, 12376572, 26186194, 9311996, 9419215, 14733938, 16713569]; PSMA2 [HINT, HPRD, IntAct, Lit-BM-17, Macrophage, SPIKE, Wang; PMID 12376572, 14733938, 25599644, 26133119, 27342858, 27428775, 27493187, 27791164, 28292943, 28541292, 29167449, 29636472, 30479383, 31283222, 31292253, 31473102, 32134919, 32783951, 33961781, 34045234, 34228444, 34548400, 34702852, 34711951, 35271311, 35477760, 35858375, 38097652, 38600324, 15887188, 19193609, 9311996, 9419215, 16713569]; PSMA3 [BioGRID, HINT; PMID 33926037, 26657688, 28292943]; PSMA4 [HINT, HPRD, Lit-BM-17, Macrophage, SPIKE, Wang; PMID 14733938, 15225636, 25599644, 26133119, 27342858, 27428775, 27493187, 27791164, 28292943, 28541292, 29167449, 29636472, 30479383, 31283222, 31292253, 31473102, 32134919, 32783951, 34045234, 34228444, 34548400, 34702852, 34711951, 35271311, 35477760, 35858375, 38097652, 38600324, 9311996, 9419215, 16713569]; PSMA5 [HINT, Macrophage, SPIKE, Wang; PMID 27342858, 33961781, 35271311, 35477760, 9419215, 16713569]; PSMA6 [HINT, HPRD, HuRI, IntAct, Lit-BM-17, Macrophage, SPIKE, Wang; PMID 17948026, 25599644, 26133119, 27342858, 27428775, 27493187, 27791164, 28292943, 28541292, 29167449, 29636472, 30479383, 31283222, 31292253, 31473102, 32134919, 32783951, 34045234, 34228444, 34548400, 34702852, 34711951, 35264557, 35477760, 35858375, 38097652, 38600324, 9451443, 16169070, 25416956, 32296183, 17189198, 9311996, 9419215, 14733938, 16713569]; PSMA7 [HINT, HPRD, IntAct, Lit-BM-17, Macrophage, SPIKE, Wang; PMID 15225636, 17948026, 25599644, 33961781, 21900206, 21988832, 9311996, 9419215, 16713569]; PSMB1 [HINT, Macrophage, Wang; PMID 33961781, 35271311, 9419215]; PSMB10 [Macrophage, Wang; PMID 9419215]; PSMB2 [HINT, Macrophage, Wang; PMID 25599644, 33961781, 35858375, 9419215]; PSMB3 [Macrophage, Wang; PMID 9419215]; PSMB4 [HINT, IntAct, Macrophage, SPIKE, Wang; PMID 25599644, 26133119, 27342858, 27428775, 27493187, 27791164, 28292943, 28541292, 29167449, 29636472, 30479383, 31283222, 31292253, 31473102, 32134919, 32783951, 33961781, 34045234, 34228444, 34548400, 34702852, 34711951, 35264557, 35477760, 35858375, 38097652, 38600324, 25416956, 9419215, 16713569]; PSMB5 [HINT, HPRD, Lit-BM-17, Macrophage, SPIKE, Wang; PMID 14733938, 17948026, 38600324, 9419215, 17145710]; PSMB6 [HINT, Macrophage, SPIKE, Wang; PMID 25599644, 26133119, 27342858, 27428775, 27493187, 27791164, 28292943, 28541292, 29636472, 30479383, 31292253, 31473102, 32134919, 32783951, 34548400, 34702852, 34711951, 35264557, 35477760, 35858375, 38097652, 38600324, 9419215, 16713569]; PSMB7 [Macrophage, Wang; PMID 9419215]
Binding partners, no direction known: PSMB8 [Macrophage, Wang; PMID 9419215]; PSMB9 [HINT, Macrophage, Wang; PMID 29167449, 30833792, 31283222, 33961781, 34045234, 34228444, 9419215]; PSMC1 [Macrophage, Wang; PMID 15653075, 9620878, 9741626]; PSMC2 [HINT, Macrophage, Wang; PMID 27342858, 27428775, 27791164, 28292943, 29636472, 30479383, 32783951, 35477760, 15653075, 9620878, 9741626]; PSMC3 [HINT, Macrophage, Wang; PMID 27342858, 27428775, 27791164, 28292943, 28541292, 29636472, 30479383, 32783951, 35271311, 35477760, 35858375, 15653075, 9620878, 9741626]; PSMC4 [Macrophage, Wang; PMID 15653075, 9620878, 9741626]; PSMC5 [Macrophage, Wang; PMID 15653075, 9620878, 9741626]; PSMC6 [HINT, Macrophage, SPIKE, Wang; PMID 27342858, 27428775, 27791164, 28292943, 28541292, 29636472, 30479383, 32783951, 35477760, 35858375, 15653075, 9620878, 9741626, 16713569]; PSMD1 [HINT, Macrophage, Wang; PMID 22079093, 35271311, 15653075, 9620878, 9741626]; PSMD11 [Macrophage, Wang; PMID 15653075, 9620878, 9741626]; PSMD13 [Macrophage, SPIKE, Wang; PMID 15653075, 9620878, 9741626, 17353931]; PSMD2 [Macrophage, Wang; PMID 15653075, 9620878, 9741626]; PSMD3 [Macrophage, Wang; PMID 15653075, 9620878, 9741626]; PSMD4 [Macrophage, SPIKE, Wang; PMID 15653075, 9620878, 9741626, 16990800]; PSMD5 [Macrophage, Wang; PMID 15653075, 9620878, 9741626]; PSMD6 [HINT, Macrophage, SPIKE, Wang; PMID 17353931, 35271311, 15653075, 9620878, 9741626, 17145710]; PSMD7 [Macrophage, Wang; PMID 15653075, 9620878, 9741626]; PSMD8 [Macrophage, Wang; PMID 15653075, 9620878, 9741626]; PSME1 [HINT, Macrophage, Wang; PMID 35858375, 15653075]; PSME2 [HINT, Macrophage, Wang; PMID 35858375, 15653075]; PSME4 [HINT, Wang; PMID 31473102, 32134919, 35271311, 35858375]; RBM42 [HINT, IntAct; PMID 35271311, 25416956]; RERE [HPRD, SPIKE; PMID 16713569]; SNRPB [HPRD, SPIKE; PMID 16169070, 16713569]; SNRPF [HPRD, SPIKE; PMID 16169070, 16713569]; STX11 [HPRD, SPIKE; PMID 16169070, 16713569]; UCHL5 [HINT, Wang; PMID 18922472, 19490896, 35271311]; XRN2 [HPRD, SPIKE; PMID 15231747, 16713569]

Intercellular roles and location: intracellular